Candidate Homo sapiens genes, from OCR of the figure and alias matching: TRADD, LTBR, TRAF2, MYD88, TRAF6, TAB2, TAB1, BCL10, MALT1, ATM, BCL3, RELB

Caption: An outline of major signaling pathways leading to NF-κB activation. The best characterized NF-κB activators include TCR signaling, TNF, TLR, LTβR, and INF-γR signaling. Activation of TNF receptor results in its trimerization and recruitment of the adaptor protein TRADD, which, in turn, interacts with TRAF2. Consequently, RIP and MEKK3 link TNF signaling to IKK activation. LPS binding to TLRs activates an intracellular signaling cascade that involves recruitment of MYD88 and IRAK, phosphorylation of TRAF6, which then signals through the TAB2–TAK1–TAB1 complex to activate the IKK complex. In peripheral T cells, T cell stimulation results in PKCθ activation, which signals via the CARMA1–BCL-10–MALT1 complex to activate the IKK complex. INF-γR1 can recruit MyD88, and through MLK3 activates p38. Convergence point for most of the above cascades is the activated IκB kinase (IKK) complex, which consists of three subunits: IKK1, IKK2, and NEMO. Upon IKK activation, IκBα is phosphorylated and degraded through the ubiquitination pathway, rendering NF-κB free to translocate to the nucleus and bind to its target genes (canonical pathway). In other cases, IKK stimulation leads to p105/p50 activation and subsequent binding of Bcl3 to the p50/p50 homodimers. The p50/p50-Bcl3 complex translocates to the nucleus and induces NF-κB dependent transcription. Some activators such as BAFF or LPS can activate the non-canonical pathway. Here, activation of NF-κB-inducing kinase (NIK) results in homodimerization of IKK1, which then phosphorylates the p100 NF-κB subunit, inducing its proteolytic processing to p52. Besides their NF-κB-dependent effects, more functions independent of the NF-κB pathway have been described for IKKs. IKK1 can phosphorylate histone H3, through interaction with the transcriptional co-activator CBP. NEMO has also the ability to translocate to the nucleus following DNA damage. Nuclear NEMO is sumoylated and then ubiquitinated, in a process that depends on ATM kinase. Then, NEMO together with ATM translocate to the cytoplasm where it activates IKK2. TCR T cell receptor, TNFR tumor necrosis factor receptor, TLR Toll-like receptor, INF-γR1: interferon-γ receptor 1, RANK receptor activator of NF-κB, PKCθ protein kinase Cθ, CARMA1 caspase-associated recruitment domain-1, BCL-10 B cell lymphoma 10, MALT1 mucosa-associated lymphoid tissue lymphoma translocation gene 1, MEKK3 MAP/ERK kinase kinase 3, RIP receptor-interacting protein, TRADD TNF receptor associated via death domain, TRAF TNF-receptor-associated factor, IRAK interleukin-1-receptor-associated kinase, MYD88 myeloid differentiation primary response gene 88, TAK1 transforming-growth-factor-β-activated kinase 1, TAB1 TAK1-binding protein 1, TAB2 TAK1-binding protein 2, ATM ataxia-telangiestasia-mutated kinase, IκB inhibitor of κB, IKK IκB kinase, NEMO NF-κB essential modulator, Ub ubiquitin, NIK NF-κB-inducing kinase, MLK3 mixed-lineage kinase 3, CBP CREB-binding protein, BCL-3 B cell lymphoma 3, TCR T cell receptor, TNF tumor necrosis factor, LTβR lymphotoxin-β receptor, INF-γR interferon-γ receptor
Paper: NF-κB signaling in skeletal muscle: prospects for intervention in muscle diseases. Foteini Mourkioti, et al. J Mol Med. 2008 Jul;86(7):747-759. PMC2480606, Fig. 1
Pathway figure: An outline of major signaling pathways leading to NFKB activation
